# UDP-alpha-D-galactose:2-(2-hydroxyacyl)sphingosine 1-beta-D-galactosyltransferase
KEGG reaction R04322

[Equation]
UDP-alpha-D-galactose + 2-(2-Hydroxyacyl)sphingosine <=> UDP + 1-(beta-D-Galactosyl)-2-(2-hydroxyacyl)sphingosine

[Compounds]
UDP (C00015, C9H14N2O12P2)
UDP-alpha-D-galactose (C00052, C15H24N2O17P2)
2-(2-Hydroxyacyl)sphingosine (C03823, C20H38NO4R)
1-(beta-D-Galactosyl)-2-(2-hydroxyacyl)sphingosine (C04708, C26H48NO9R)

[Substrate-product pairs]
UDP / UDP-alpha-D-galactose (RC00005)
2-(2-Hydroxyacyl)sphingosine / 1-(beta-D-Galactosyl)-2-(2-hydroxyacyl)sphingosine (RC00059)

[Enzymes]
N-acylsphingosine galactosyltransferase (EC 2.4.1.47)

[Orthologs]
ceramide galactosyltransferase (CGT, UGT8, K04628): human UGT8

[Cross-references]
RHEA: 10859
